Pathway: UMP biosynthesis via salvage pathway
Organism: Fusobacterium nucleatum subsp. nucleatum (strain ATCC 25586 / DSM 15643 / BCRC 10681 / CIP 101130 / JCM 8532 / KCTC 2640 / LMG 13131 / VPI 4355)

Class: Pyrimidine metabolism

Sub-pathway: UMP from uracil
Step 1 of 1: Uracil phosphoribosyltransferase, gene upp (FN0483), UniProt Q8RG35, EC 2.4.2.9
  UMP + diphosphate = 5-phospho-alpha-D-ribose 1-diphosphate + uracil [RHEA:13017]
  Cofactors: Mg(2+)
  Regulation: Allosterically activated by GTP.
  Function: Catalyzes the conversion of uracil and 5-phospho-alpha-D-ribose 1-diphosphate (PRPP) to UMP and diphosphate.
  Evidence for the pathway: by sequence model
